Complex: Heterotrimeric G protein complex (GNAS-L, GNB4, GNG13)
Species: Homo sapiens
Database: CORUM
Description: GNAS is alternatively spliced, the variant in this complex is GNAS-L.
Synonyms: GNAS-L-GNB4-GNG13 complex; G protein alpha-beta-gamma trimer; G-protein alpha(s)-L-beta4-gamma13 complex
Functions: heterotrimeric G-protein complex; signal transduction; regulation of G protein-coupled receptor signaling pathway
Cell line: Sf9 cells
Purification: coimmunoprecipitation
Reference: PMID 25733868

Subunits (3):
- GNAS (GNAS complex locus): Guanine nucleotide-binding protein G(s) subunit alpha isoforms short
- GNB4 (G protein subunit beta 4): Guanine nucleotide-binding protein subunit beta-4
- GNG13 (G protein subunit gamma 13): Guanine nucleotide-binding protein G(I)/G(S)/G(O) subunit gamma-13
